CD40 (CD40 molecule)
Homo sapiens, CollecTRI2

Regulator class: other regulator or complex
Content: signed links from curated resources and from text mining of abstracts (ExTRI2); counts in brackets are statements of an increase or a decrease

Activated targets (2):
- BCL2L1 (BCL2 like 1): SIGNOR (2 up, 0 down); PMID 12324477
- BIK (BCL2 interacting killer): SIGNOR (2 up, 0 down); PMID 12324477
